MNXR178978: TRANS-RXNAVI-26732.ce.brachyexp.CPD-9386_CPD-9386

Reaction: perosamine [side 1] + H(+) [side 1] + ADP [side 1] + phosphate [side 1] = perosamine [side 2] + ATP [side 1] + H2O [side 1]
Mass and charge balanced. Transport between compartments.
Compounds:
- perosamine (MNXM1104399; chebi:32571), C6H13NO4, charge 0, SMILES C[C@@H](O)[C@@H](N)[C@H](O)[C@H](O)C=O
- H(+) (MNXM1; mnx:PROTON), H, charge 1, SMILES [H+]
- ADP (MNXM40333; chebi:456216), C10H12N5O10P2, charge -3, SMILES NC1=NC=NC2=C1N=CN2[C@@H]1O[C@H](COP(=O)([O-])OP(=O)([O-])[O-])[C@@H](O)[C@H]1O
- phosphate (MNXM9; chebi:43474), HO4P, charge -2, SMILES [H]OP(=O)([O-])[O-]
- ATP (MNXM3; chebi:30616), C10H12N5O13P3, charge -4, SMILES NC1=NC=NC2=C1N=CN2[C@@H]1O[C@H](COP(=O)([O-])OP(=O)([O-])OP(=O)([O-])[O-])[C@@H](O)[C@H]1O
- H2O (WATER; mnx:WATER), H2O, charge 0, SMILES [H]O[H]

The same reaction in each source database:
- ModelSEED rxn29758 (TRANS-RXNAVI-26732.ce.brachyexp.CPD-9386_CPD-9386): H2O [inside] + ATP [inside] + D-perosamine [outside] = ADP [inside] + Phosphate [inside] + H+ [inside] + D-perosamine [inside]
